Ligand: SMD-3040
Type: synthetic organic

Targets:
- SWI/SNF related BAF chromatin remodeling complex subunit ATPase 2 [SMARCA2] (binding; pKd 8.0; human; PMID 37523716)
- SWI/SNF related BAF chromatin remodeling complex subunit ATPase 4 [SMARCA4] (binding; pKd 7.9; human; PMID 37523716)